NADH-ubiquinone oxidoreductase chain 5 (gene ND5, UniProt Q45MC8, BMDBP00325)

Organism: Bos taurus
Type: enzyme
General function: Energy production and conversion
Specific function: Core subunit of the mitochondrial membrane respiratory chain NADH dehydrogenase (Complex I) that is believed to belong to the minimal assembly required for catalysis. Complex I functions in the transfer of electrons from NADH to the respiratory chain. The immediate electron acceptor for the enzyme is believed to be ubiquinone.

Associated metabolites
Ubiquinol; QH2; NADH; Ubiquinone; Ubiquinol-6